MNXR192473: reaction in the MetaNetX namespace

Reaction: S-adenosyl-L-homocysteine + 5'-deoxyadenosine + Oxidized-flavodoxins + L-methionine + Methylmenaquinone MMK-8 = Reduced-flavodoxins + 2 S-adenosyl-L-methionine + menaquinone-8
Not balanced or not checked.
Compounds:
- S-adenosyl-L-homocysteine (MNXM1102167; chebi:57856), C14H20N6O5S, charge 0, SMILES NC1=NC=NC2=C1N=CN2[C@@H]1O[C@H](CSCC[C@H]([NH3+])C(=O)[O-])[C@@H](O)[C@H]1O
- 5'-deoxyadenosine (MNXM1103313; chebi:17319), C10H13N5O3, charge 0, SMILES C[C@H]1O[C@@H](N2C=NC3=C2N=CN=C3N)[C@H](O)[C@@H]1O
- Oxidized-flavodoxins (MNXM1105930; seedM:cpd27758)
- L-methionine (MNXM738804; chebi:57844), C5H11NO2S, charge 0, SMILES CSCC[C@H]([NH3+])C(=O)[O-]
- Methylmenaquinone MMK-8 (MNXM818400; chebi:213392), C52H74O2, charge 0, SMILES CC(C)=CCC/C(C)=C/CC/C(C)=C/CC/C(C)=C/CC/C(C)=C/CC/C(C)=C/CC/C(C)=C/CC/C(C)=C/CC1=C(C)C(=O)C2=C(C=CC=C2C)C1=O
- Reduced-flavodoxins (MNXM1107626; seedM:cpd28083)
- S-adenosyl-L-methionine (MNXM1363767; chebi:59789), C15H23N6O5S, charge 1, SMILES C[S+](CC[C@H]([NH3+])C(=O)[O-])C[C@H]1O[C@@H](N2C=NC3=C2N=CN=C3N)[C@H](O)[C@@H]1O
- menaquinone-8 (MNXM1370054; chebi:44027), C51H72O2, charge 0, SMILES CC(C)=CCC/C(C)=C/CC/C(C)=C/CC/C(C)=C/CC/C(C)=C/CC/C(C)=C/CC/C(C)=C/CC/C(C)=C/CC1=C(C)C(=O)C2=C(C=CC=C2)C1=O

The same reaction in each source database:
- ModelSEED rxn46481: 2 S-Adenosyl-L-methionine + Menaquinone 8 + Reduced-flavodoxins = S-Adenosyl-homocysteine + L-Methionine + 5'-Deoxyadenosine + Oxidized-flavodoxins + 8-methylmenaquinone-8
